Angiotensin-converting enzyme 2 (gene ACE2, UniProt Q9BYF1, HMDBP08177, locus Xp22); also called ACE-related carboxypeptidase, ACEH, Angiotensin-converting enzyme homolog, Metalloprotease MPROT15, Processed angiotensin-converting enzyme 2

Organism: Homo sapiens
EC: 3.4.17.23, 3.4.17.-
Location: Cell membrane; Single-pass type I membrane protein
General function: Involved in metallopeptidase activity
Specific function: Carboxypeptidase which converts angiotensin I to angiotensin 1-9, a peptide of unknown function, and angiotensin II to angiotensin 1-7, a vasodilator. Also able to hydrolyze apelin-13 and dynorphin-13 with high efficiency. May be an important regulator of heart function. In case of human coronaviruses SARS and HCoV-NL63 infections, serve as functional receptor for the spike glycoprotein of both coronaviruses.
Domains: Peptidase_M2 (PF01401)

Pathways
Protein digestion and absorption (map04974); Renin-angiotensin system (map04614)

Associated metabolites
Chloride ion; Angiotensin II; Apelin-13; Moexipril (PMID 11752352, 15286086, 7473177, 11929321); Water; L-Phenylalanine; beta-Casomorphin-7; Dynorphin; Neurotensin

Gene Ontology
Biological process: virion attachment, binding of host cell surface receptor; proteolysis; angiotensin catabolic process in blood; angiotensin-mediated drinking behavior; positive regulation of reactive oxygen species metabolic process; receptor biosynthetic process; regulation of cell proliferation; regulation of cytokine production; regulation of inflammatory response; regulation of vasoconstriction; regulation of vasodilation; viral entry into host cell
Cellular component: membrane raft; cell surface; extracellular space; integral to membrane; plasma membrane
Component: cell part; membrane
Function: hydrolase activity; peptidase activity; peptidase activity, acting on l-amino acid peptides; metallopeptidase activity; catalytic activity; peptidyl-dipeptidase activity; exopeptidase activity
Molecular function: carboxypeptidase activity; endopeptidase activity; viral receptor activity; zinc ion binding; metal ion binding
Process: proteolysis; protein metabolic process; macromolecule metabolic process; metabolic process

References
PMID 19159218, PMID 15489334, PMID 17974005, PMID 12975309, PMID 15084671, PMID 10969042, PMID 10924499, PMID 12459472, PMID 15151696, PMID 15671045, PMID 11815627, PMID 15231706, PMID 15937940, PMID 15276642, PMID 14647384, PMID 15141377, PMID 15452268, PMID 15791205, PMID 15983030, PMID 15897467, PMID 14754895